MNXR171188: reaction in the MetaNetX namespace

Reaction: H(+) (MNXM1) + NADPH (MNXM738702) + 1-O-hexadecyl-2-(5-oxopentanoyl)-sn-glycero-3-phosphocholine (MNXM746839) = NADP(+) (MNXM5) + 1-O-hexadecyl-2-(5-hydroxypentanoyl)-sn-glycero-3-phosphocholine (MNXM746840)
Mass and charge balanced.
Compounds:
- H(+) (MNXM1; mnx:PROTON), H, charge 1, SMILES [H+]
- NADPH (MNXM738702; chebi:57783), C21H26N7O17P3, charge -4, SMILES NC(=O)C1=CN([C@@H]2O[C@H](COP(=O)([O-])OP(=O)([O-])OC[C@H]3O[C@@H](N4C=NC5=C4N=CN=C5N)[C@H](OP(=O)([O-])[O-])[C@@H]3O)[C@@H](O)[C@H]2O)C=CC1
- 1-O-hexadecyl-2-(5-oxopentanoyl)-sn-glycero-3-phosphocholine (MNXM746839; chebi:142764), C29H58NO8P, charge 0, SMILES CCCCCCCCCCCCCCCCOC[C@H](COP(=O)([O-])OCC[N+](C)(C)C)OC(=O)CCCC=O
- NADP(+) (MNXM5; chebi:58349), C21H25N7O17P3, charge -3, SMILES NC(=O)C1=CC=C[N+]([C@@H]2O[C@H](COP(=O)([O-])OP(=O)([O-])OC[C@H]3O[C@@H](N4C=NC5=C4N=CN=C5N)[C@H](OP(=O)([O-])[O-])[C@@H]3O)[C@@H](O)[C@H]2O)=C1
- 1-O-hexadecyl-2-(5-hydroxypentanoyl)-sn-glycero-3-phosphocholine (MNXM746840; chebi:142765), C29H60NO8P, charge 0, SMILES CCCCCCCCCCCCCCCCOC[C@H](COP(=O)([O-])OCC[N+](C)(C)C)OC(=O)CCCCO

The same reaction in each source database:
- Rhea 58772: 1-O-hexadecyl-2-(5-oxopentanoyl)-sn-glycero-3-phosphocholine + NADPH + H(+) = 1-O-hexadecyl-2-(5-hydroxypentanoyl)-sn-glycero-3-phosphocholine + NADP(+)
